1,6-anhydro-N-acetylmuramate degradation in Vibrio campbellii (strain ATCC BAA-1116)

Class: Amino-sugar metabolism

Member: N-acetylmuramic acid 6-phosphate etherase, gene murQ (VIBHAR_00989), UniProt A7MTC9, EC 4.2.1.126
  N-acetyl-D-muramate 6-phosphate + H2O = N-acetyl-D-glucosamine 6-phosphate + (R)-lactate [RHEA:26410]
  Evidence for the pathway: by sequence model
